lpar6b (ZFIN:ZDB-GENE-110408-67)
Organism: Danio rerio
Type: Gene Ontology causal activity model

Annotated activities:
- lpar6b has lysophosphatidic acid receptor activity [PMID 21971049]
- lpar6b acts causally upstream of or within angiogenesis [PMID 21971049]